Pcdhgc5
Organism: Mus musculus

Ligands in cell-cell communication lists:
Pcdhgc5: listed by CellChatDB v2, ConnectomeDB2025; PCDH signalling; cell-cell contact; PMID 35253643, 32694982, 25171406